microRNA 30c
KEGG ortholog K17040
Symbol: MIR30C

Pathways
MicroRNAs in cancer (map05206)

Functional classification
KEGG Orthology (KO) > Brite Hierarchies > Protein families: signaling and cellular processes > Exosome
KEGG Orthology (KO) > Brite Hierarchies > RNA family > Non-coding RNAs
Exosome > Exosomal RNA > Exosomal RNA of breast milk
Non-coding RNAs > Small non-coding RNA > Micro RNA

Genes in model organisms
Homo sapiens (human): MIR30C1, MIR30C2
Mus musculus (house mouse): Mir30c-1, Mir30c-2
Rattus norvegicus (rat): Mir30c1, Mir30c2
Danio rerio (zebrafish): dre-mir-30c

References
Poudel S et al. Sulfuretin-induced miR-30C selectively downregulates cyclin D1 and D2 and triggers cell death in human cancer cell lines. Biochem Biophys Res Commun 431:572-8 (2013) doi:10.1016/j.bbrc.2013.01.012
